Reaction: Diacylglycerol + CMP-N-trimethyl-2-aminoethylphosphonate <-> CMP + Diacylglyceryl-N-trimethyl-2-aminoethylphosphonate (SABIO-RK)